hsa-miR-3691-3p
Homo sapiens, miRTarBase

Content: experimentally tested microRNA to target interactions; genes are those of the organism named

Weak evidence from HITS-CLIP, PMID 19536157 (7):
ZNF460, VCAM1, ARL4D, HLCS, CHERP, ADAM17, UBE2Q1

Weak evidence from HITS-CLIP, PMID 23313552 (3):
MLLT1 CEMIP2 AFF1

Weak evidence from HITS-CLIP, PMID 23824327 (38):
- TNS4 (tensin 4)
- MIDEAS (mitotic deacetylase associated SANT domain protein)
- ZNF101 (zinc finger protein 101)
- RCBTB1 (RCC1 and BTB domain containing protein 1)
- MPRIP (myosin phosphatase Rho interacting protein)
- KLHL21 (kelch like family member 21)
- DAAM1 (dishevelled associated activator of morphogenesis 1)
- TIAL1 (TIA1 cytotoxic granule associated RNA binding protein like 1)
- GABARAPL3 (GABA type A receptor associated protein like 3 (pseudogene))
- PDE1A (phosphodiesterase 1A)
- LATS1 (large tumor suppressor kinase 1)
- ZDHHC5 (zDHHC palmitoyltransferase 5)
- ELMOD2 (ELMO domain containing 2)
- DARS1 (aspartyl-tRNA synthetase 1)
- ZNF440 (zinc finger protein 440)
- MICA (MHC class I polypeptide-related sequence A)
- ULK2 (unc-51 like autophagy activating kinase 2)
- BNC2 (basonuclin zinc finger protein 2)
- C15orf40 (chromosome 15 open reading frame 40)
- SMPD1 (sphingomyelin phosphodiesterase 1)
- H2BC11 (H2B clustered histone 11)
- KCNK3 (potassium two pore domain channel subfamily K member 3)
- KRT74 (keratin 74)
- CORO2A (coronin 2A)
- NNT (nicotinamide nucleotide transhydrogenase)
- TBCA (tubulin folding cofactor A)
- TNS1 (tensin 1)
- GRIN2B (glutamate ionotropic receptor NMDA type subunit 2B)
- AAGAB (alpha and gamma adaptin binding protein)
- ANGEL1 (angel homolog 1)
- LAT2 (linker for activation of T cells family member 2)
- GJD2 (gap junction protein delta 2)
- PSPH (phosphoserine phosphatase)
- ANKFY1 (ankyrin repeat and FYVE domain containing 1)
- RBM3 (RNA binding motif protein 3)
- CELSR3 (cadherin EGF LAG seven-pass G-type receptor 3)
- QTMAN (queuosine-tRNA mannosyltransferase)
- GK5 (glycerol kinase 5)

Weak evidence from HITS-CLIP, PMID 27418678 (1):
- ATXN2 (ataxin 2)

Weak evidence from PAR-CLIP, PMID 20371350 (5):
- MRPL49 (mitochondrial ribosomal protein L49)
- PTBP1 (polypyrimidine tract binding protein 1)
- SLC71A1 (solute carrier family 71 member 1)
- SRSF2 (serine and arginine rich splicing factor 2)
- MLLT10 (MLLT10 histone lysine methyltransferase DOT1L cofactor)

Weak evidence from PAR-CLIP, PMID 21572407 (11):
- GGA3 (golgi associated, gamma adaptin ear containing, ARF binding protein 3)
- ARID4B (AT-rich interaction domain 4B)
- GNL3 (G protein nucleolar 3)
- BNIP2 (BCL2 interacting protein 2)
- SNX5 (sorting nexin 5)
- ORMDL3 (ORMDL sphingolipid biosynthesis regulator 3)
- HNRNPA0 (heterogeneous nuclear ribonucleoprotein A0)
- ATXN2L (ataxin 2 like)
- CHEK2 (checkpoint kinase 2)
- CACUL1 (CDK2 associated cullin domain 1)
- BCL2L15 (BCL2 like 15)

Weak evidence from PAR-CLIP, PMID 22012620 (9):
IER5, PATE2, TNFSF14, LRPAP1, CCDC80, CYTIP, RDH13, AGK, EDIL3

Weak evidence from PAR-CLIP, PMID 22100165 (9):
- CLIC5 (CLIC family member 5)
- EDAR (ectodysplasin A receptor)
- GNAI3 (G protein subunit alpha i3)
- JUN (Jun proto-oncogene, AP-1 transcription factor subunit)
- POP4 (POP4 ribonuclease P/MRP subunit)
- RGS6 (regulator of G protein signaling 6)
- RIMKLB (ribosomal modification protein rimK like family member B)
- ZBTB10 (zinc finger and BTB domain containing 10)
- ZNF439 (zinc finger protein 439)

Weak evidence from PAR-CLIP, PMID 22291592 (2):
DCAF8, NAV1

Weak evidence from PAR-CLIP, PMID 23446348 (4):
- YOD1 (YOD1 deubiquitinase)
- FGF2 (fibroblast growth factor 2)
- YWHAQ (tyrosine 3-monooxygenase/tryptophan 5-monooxygenase activation protein theta)
- RPL4 (ribosomal protein L4)

Weak evidence from PAR-CLIP, PMID 23592263 (5):
- EIF1 (eukaryotic translation initiation factor 1)
- STX6 (syntaxin 6)
- MAP3K4 (mitogen-activated protein kinase kinase kinase 4)
- TMEM81 (transmembrane protein 81)
- LOXL2 (lysyl oxidase like 2)

Weak evidence from PAR-CLIP, PMID 23708386 (2):
- STAC2 (SH3 and cysteine rich domain 2)
- RELT (RELT TNF receptor)

Weak evidence from PAR-CLIP, PMID 26701625 (5):
AGO2, CTTN, GAS6, GINS3, SEC16A

Weak evidence from PAR-CLIP, PMID 27292025 (4):
- TXNL4A (thioredoxin like 4A)
- C11orf98 (chromosome 11 open reading frame 98)
- UTRN (utrophin)
- METTL2B (methyltransferase 2B, tRNA N3-cytidine)
